VA* (cpd35153) in ModelSEED biochemistry

formula C9H11O3, charge 0, mass 167.184; SMILES COc1ccc(C[O])cc1OC; InChIKey QXYPKMKZEZSVGV-UHFFFAOYSA-N

Synonyms: (3,4-dimethoxyphenyl)methanol radical; [(3,4-dimethoxyphenyl)methyl]oxidanyl; veratryl alcohol radical

MetaCyc CPD-18517; ChEBI 88143

Formed in:
- H2O2 + 2 (3,4-dimethoxyphenyl)methanol => 2 H2O + 2 VA* (rxn44762)
Consumed in:
- H2O2 + 2 VA* + Compound-III <=> 3 H2O + 2 Veratraldehyde + Compound-I (rxn46438)